fumarate reductase

Organism: Escherichia coli K-12

Transport
Fumaric acid [Cytosol] + 2 Hydrogen Ion [Cytosol] + "a menaquinol" [Inner Membrane] => Succinic acid [Cytosol] + "a menaquinone" [Inner Membrane]; enzyme in Inner Membrane

Subunits
Fumarate reductase flavoprotein subunit (frdA, UniProt P00363), EC 1.3.5.4. Involved in electron carrier activity. Two distinct, membrane-bound, FAD-containing enzymes are responsible for the catalysis of fumarate and succinate interconversion; the fumarate reductase is used in anaerobic growth, and the succinate dehydrogenase is used in aerobic growth.
Fumarate reductase iron-sulfur subunit (frdB, UniProt P0AC47), EC 1.3.5.1. Involved in electron carrier activity. Two distinct, membrane-bound, FAD-containing enzymes are responsible for the catalysis of fumarate and succinate interconversion; the fumarate reductase is used in anaerobic growth, and the succinate dehydrogenase is used in aerobic growth.
Fumarate reductase subunit C (frdC, UniProt P0A8Q0). Energy production and conversion. Seems to be involved in the anchoring of the catalytic components of the fumarate reductase complex to the cytoplasmic membrane.
Fumarate reductase subunit D (frdD, UniProt P0A8Q3). Involved in fumarate metabolic process. Seems to be involved in the anchoring of the catalytic components of the fumarate reductase complex to the cytoplasmic membrane.